MNXR205086: reaction in the MetaNetX namespace

Reaction: 10Z-heptadecenoyl-CoA + sn-glycerol 3-phosphate = 1-Acylglycerol-3P-10-Heptade + CoA
Mass and charge balanced.
Compounds:
- 10Z-heptadecenoyl-CoA (MNXM1104006; chebi:180814), C38H62N7O17P3S, charge -4, SMILES CCCCCC/C=C\CCCCCCCCC(=O)SCCNC(=O)CCNC(=O)[C@H](O)C(C)(C)COP(=O)([O-])OP(=O)([O-])OC[C@H]1O[C@@H](N2C=NC3=C2N=CN=C3N)[C@H](O)[C@@H]1OP(=O)([O-])[O-]
- sn-glycerol 3-phosphate (MNXM66; chebi:57597), C3H7O6P, charge -2, SMILES O=P([O-])([O-])OC[C@H](O)CO
- 1-Acylglycerol-3P-10-Heptade (MNXM1560482; vmhM:M00438), C20H37O7P, charge -2, SMILES CCCCCCC=CCCCCCCCCC(=O)OC[C@H](O)COP(=O)([O-])[O-]
- CoA (MNXM727276; chebi:57287), C21H32N7O16P3S, charge -4, SMILES CC(C)(COP(=O)([O-])OP(=O)([O-])OC[C@H]1O[C@@H](N2C=NC3=C2N=CN=C3N)[C@H](O)[C@@H]1OP(=O)([O-])[O-])[C@@H](O)C(=O)NCCC(=O)NCCS

The same reaction in each source database:
- VMH HMR_0497: Glycerol 3-phosphate + 10Z-Heptadecenoyl Coenzyme A => Coenzyme A + 1-Acylglycerol-3P-10-Heptade
